Curated chemical-gene interactions, Comparative Toxicogenomics Database
Organism: Rattus norvegicus

Interactions in context:
- [the compound co-treated with Arsenic Trioxide] results in increased activity of CASP3 protein (PMID 27592447)
- the compound inhibits the reaction [Lipopolysaccharides results in increased activity of CASP3 protein] (PMID 27224288)
- Quercetin inhibits the reaction [the compound inhibits the reaction [Lipopolysaccharides results in increased activity of CASP3 protein]] (PMID 27224288)
- the compound inhibits the reaction [Lipopolysaccharides results in increased activity of GPT protein] (PMID 27224288)
- Quercetin inhibits the reaction [the compound inhibits the reaction [Lipopolysaccharides results in increased activity of GPT protein]] (PMID 27224288)
- the compound inhibits the reaction [Lipopolysaccharides results in decreased expression of HMOX1 protein] (PMID 27224288)
- the compound inhibits the reaction [HSP90AA1 protein binds to NR3C1 protein] (PMID 31778773)
- the compound inhibits the reaction [Lipopolysaccharides results in increased expression of IL6 protein] (PMID 27224288)
- Quercetin inhibits the reaction [the compound inhibits the reaction [Lipopolysaccharides results in increased expression of IL6 protein]] (PMID 27224288)
- the compound inhibits the reaction [Dexamethasone inhibits the reaction [Glucose results in increased secretion of INS1 protein]] (PMID 31778773)
- the compound promotes the reaction [Glucose results in increased secretion of INS1 protein] (PMID 31778773)
- the compound inhibits the reaction [Lipopolysaccharides results in increased expression of NOS2 protein] (PMID 27224288)
- Quercetin inhibits the reaction [the compound inhibits the reaction [Lipopolysaccharides results in increased expression of NOS2 protein]] (PMID 27224288)
- the compound inhibits the reaction [Dexamethasone inhibits the reaction [Glucose results in increased expression of NPY protein]] (PMID 31778773)
- the compound inhibits the reaction [Dexamethasone affects the localization of NR3C1 protein] (PMID 31778773)
- the compound inhibits the reaction [Lipopolysaccharides results in increased phosphorylation of RELA protein] (PMID 27224288)
- the compound inhibits the reaction [Lipopolysaccharides results in increased expression of SERPINE1 protein] (PMID 27224288)
- the compound inhibits the reaction [Dexamethasone inhibits the reaction [Glucose results in increased expression of SSTR3 protein]] (PMID 31778773)
- the compound inhibits the reaction [Lipopolysaccharides results in increased expression of TNF protein] (PMID 27224288)

Effects on cell and tissue processes:
- the compound inhibits the reaction [Lipopolysaccharides results in increased creatine kinase activity], in Plasma (PMID 27224288)
- Quercetin inhibits the reaction [the compound inhibits the reaction [Lipopolysaccharides results in increased creatine kinase activity]], in Plasma (PMID 27224288)
- [the compound co-treated with Lipopolysaccharides] results in increased glutathione biosynthetic process, in Heart Ventricles, Myocardium (PMID 27224288)
- the compound inhibits the reaction [Lipopolysaccharides results in increased lactate dehydrogenase activity], in Plasma (PMID 27224288)
- the compound inhibits the reaction [Lipopolysaccharides results in increased leukocyte migration involved in inflammatory response], in Lung, Pulmonary Alveoli (PMID 27224288)
- Quercetin inhibits the reaction [the compound inhibits the reaction [Lipopolysaccharides results in increased leukocyte migration involved in inflammatory response]], in Lung, Pulmonary Alveoli (PMID 27224288)
- the compound inhibits the reaction [Lipopolysaccharides results in increased nitric oxide metabolic process], in Plasma (PMID 27224288)
- Quercetin inhibits the reaction [the compound inhibits the reaction [Lipopolysaccharides results in increased nitric oxide metabolic process]], in Plasma (PMID 27224288)
- [the compound co-treated with Arsenic Trioxide] results in increased positive regulation of apoptotic DNA fragmentation, in Osteoblasts, Cells, Cultured (PMID 27592447)
- the compound inhibits the reaction [[Dexamethasone affects protein import into nucleus] which results in increased import of NR3C1 protein], in Pancreas, Cell Line, Tumor (PMID 31778773)
- the compound inhibits the reaction [Lipopolysaccharides results in increased superoxide anion generation], in Heart Ventricles, Myocardium (PMID 27224288)

Compound: 17-(dimethylaminoethylamino)-17-demethoxygeldanamycin (MeSH C448659)
